Pathway figure: Pharmacokinetic properties of a novel formulation of S-adenosyl-l-methionine phytate
Paper: Pharmacokinetic properties of a novel formulation of S-adenosyl-l-methionine phytate. Antonio Francioso, et al. Amino Acids. 2021;53(10):1559-1568. PMC8519898, F1

Caption: SAM methyl cycle and transmethylation/transsulfuration related pathway. Methionine is activated by ATP to produce SAM. The transfer of the methyl group from SAM by methyltransferase yields SAH, which is hydrolyzed to adenosine and Hcys. Hcys can be remethylated to regenerate Met by two Hcys methyltransferases, met synthase and betaine-Hcys methyltransferase (BHMT), or be used to synthesize cysteine by transsulfuration pathway reactions (CBS and CSE). Cys formed via transsulfuration pathways serves for biosynthesis of GSH. Phosphatidylcholine is synthesized through successive SAM-dependent methylations of phosphatidylethanolamine. Acetylcholine is synthesized by acetylCoA and choline formed by phosphatidylcholine hydrolysis. Cys cysteine, Hcy homocysteine, SAH S-adenosylhomocysteine, SAM S-adenosylmethionine, Met methionine, Ser serine, Gly glycine, GSH glutathione, GSSG oxidized glutathione, CBS cystathionine beta-synthase, CSE cystathionase
